MNXR172695: L-iditol 2-dehydrogenase

Reaction: NADH + Unknown = (R)-1,2-Butanediol + NAD(+)
Not balanced or not checked.
Compounds:
- NADH (MNXM10; chebi:57945), C21H27N7O14P2, charge -2, SMILES NC(=O)C1=CN([C@@H]2O[C@H](COP(=O)([O-])OP(=O)([O-])OC[C@H]3O[C@@H](N4C=NC5=C4N=CN=C5N)[C@H](O)[C@@H]3O)[C@@H](O)[C@H]2O)C=CC1
- Unknown (MNXM1104963; sabiorkM:7)
- (R)-1,2-Butanediol (MNXM1100101; sabiorkM:30836)
- NAD(+) (MNXM8; chebi:57540), C21H26N7O14P2, charge -1, SMILES NC(=O)C1=CC=C[N+]([C@@H]2O[C@H](COP(=O)([O-])OP(=O)([O-])OC[C@H]3O[C@@H](N4C=NC5=C4N=CN=C5N)[C@H](O)[C@@H]3O)[C@@H](O)[C@H]2O)=C1
EC numbers: 1.1.1.14 (L-iditol 2-dehydrogenase)

The same reaction in each source database:
- SABIO-RK 14888: NAD+ + (R)-1,2-Butanediol = Unknown + NADH + H+
